Pathway figure: The biosynthetic pathway of polyoxin 292
Paper: Recent Examples of α-Ketoglutarate-Dependent Mononuclear Non-Haem Iron Enzymes in Natural Product Biosyntheses. Shu-Shan Gao, et al. Nat Prod Rep. 2018 Aug 15;35(8):792-837. PMC6093783, F31
Automatic matches of the figure's words to Homo sapiens gene names (unchecked): POLH, POLL, POLI, POLK, POLE, POLG, POLM, POLB

Caption: The biosynthetic pathway of polyoxin 292. The reactions catalyzed by PolL introduce two hydroxyl groups onto the structure of CPOAA 303, which is one of the modules used in the biosynthesis of polyoxin.
